Treatment with oral secretion (OS) of different Spodoptera species on benzoxazinoid (BX) biosynthesis pathway gene expression
Three Closely Related Spodoptera Species Similarly Affect Gene Expression and Phytohormone Levels but Differentially Induce Volatile Emissions in Maize. Wenfeng Ye, et al. Plant Cell Environ. 2026 Jan 19;49(5). PMC13051760, F6

Effects of treatment with oral secretion (OS) of different Spodoptera species on benzoxazinoid (BX) biosynthesis pathway gene expression. Plants were subjected to the following treatments in the mechanical damage plus OS application experiment (MD + OS): mechanically damaged (MD), mechanically damaged and application of OS of Spodoptera frugiperda (MD‐Sf), Spodoptera exigua (MD‐Se), or Spodoptera littoralis (MD‐Sl). Treatments in the OS incubation experiment: incubation of cut maize leaves in distilled water (I‐W) or in 10% OS of S. frugiperda (I‐Sf), S. exigua (I‐Se), or S. littoralis (I‐Sl). Control plants (C) were kept untreated. (A) Schematic diagram of the BX biosynthesis pathway (modified from Tzin et al. 2017). ER, endoplasmic reticulum. (B) Fold changes of genes involved in BX biosynthesis relative to control. Genes differentially expressed between control and treatments are indicated by stars (false discovery rate [FDR] adjusted p < 0.05). For full datasets, refer to Supporting Information S8: Table S6
